3,5-Dibromo-4-hydroxybenzoate (cpd02440) in ModelSEED biochemistry

formula C7H3Br2O3, charge -1, mass 294.0; SMILES O=C([O-])c1cc(Br)c(O)c(Br)c1; InChIKey PHWAJJWKNLWZGJ-UHFFFAOYSA-M

Synonyms: 3,5-dibromo-4-oxidobenzoate

KEGG C03925; MetaCyc 35-DIBROMO-4-HYDROXY-BENZOATE; ChEBI 57274

Formed in:
- H2O + H+ + 3,5-Dibromo-4-hydroxybenzamide => NH3 + 3,5-Dibromo-4-hydroxybenzoate (rxn07596, EC 3.5.1.-)
- 2,6-Dibromophenol => 3,5-Dibromo-4-hydroxybenzoate (rxn07597)
Consumed in:
- NH3 + 3,5-Dibromo-4-hydroxybenzoate => 2 H2O + H+ + Bromoxynil (rxn03021, EC 3.5.5.6)